MNXR157386: Fatty Acid Beta Oxidation (C22:1->C20:1), Peroxisomal

Reaction: NADH (MNXM10) + (11Z)-eicosenoyl-CoA (MNXM1103876) + acetyl-CoA (MNXM1104266) + H(+) (MNXM1) + H2O2 (MNXM732620) = (13Z)-docosenoyl-CoA (MNXM1103851) + CoA (MNXM727276) + O2 (MNXM735438) + NAD(+) (MNXM8) + H2O (WATER)
Mass and charge balanced.
Compounds:
- NADH (MNXM10; chebi:57945), C21H27N7O14P2, charge -2, SMILES NC(=O)C1=CN([C@@H]2O[C@H](COP(=O)([O-])OP(=O)([O-])OC[C@H]3O[C@@H](N4C=NC5=C4N=CN=C5N)[C@H](O)[C@@H]3O)[C@@H](O)[C@H]2O)C=CC1
- (11Z)-eicosenoyl-CoA (MNXM1103876; chebi:74069), C41H68N7O17P3S, charge -4, SMILES CCCCCCCC/C=C\CCCCCCCCCC(=O)SCCNC(=O)CCNC(=O)[C@H](O)C(C)(C)COP(=O)([O-])OP(=O)([O-])OC[C@H]1O[C@@H](N2C=NC3=C2N=CN=C3N)[C@H](O)[C@@H]1OP(=O)([O-])[O-]
- acetyl-CoA (MNXM1104266; chebi:57288), C23H34N7O17P3S, charge -4, SMILES CC(=O)SCCNC(=O)CCNC(=O)[C@H](O)C(C)(C)COP(=O)([O-])OP(=O)([O-])OC[C@H]1O[C@@H](N2C=NC3=C2N=CN=C3N)[C@H](O)[C@@H]1OP(=O)([O-])[O-]
- H(+) (MNXM1; mnx:PROTON), H, charge 1, SMILES [H+]
- H2O2 (MNXM732620; chebi:16240), H2O2, charge 0, SMILES [H]OO[H]
- (13Z)-docosenoyl-CoA (MNXM1103851; chebi:74068), C43H72N7O17P3S, charge -4, SMILES CCCCCCCC/C=C\CCCCCCCCCCCC(=O)SCCNC(=O)CCNC(=O)[C@H](O)C(C)(C)COP(=O)([O-])OP(=O)([O-])OC[C@H]1O[C@@H](N2C=NC3=C2N=CN=C3N)[C@H](O)[C@@H]1OP(=O)([O-])[O-]
- CoA (MNXM727276; chebi:57287), C21H32N7O16P3S, charge -4, SMILES CC(C)(COP(=O)([O-])OP(=O)([O-])OC[C@H]1O[C@@H](N2C=NC3=C2N=CN=C3N)[C@H](O)[C@@H]1OP(=O)([O-])[O-])[C@@H](O)C(=O)NCCC(=O)NCCS
- O2 (MNXM735438; chebi:15379), O2, charge 0, SMILES O=O
- NAD(+) (MNXM8; chebi:57540), C21H26N7O14P2, charge -1, SMILES NC(=O)C1=CC=C[N+]([C@@H]2O[C@H](COP(=O)([O-])OP(=O)([O-])OC[C@H]3O[C@@H](N4C=NC5=C4N=CN=C5N)[C@H](O)[C@@H]3O)[C@@H](O)[C@H]2O)=C1
- H2O (WATER; mnx:WATER), H2O, charge 0, SMILES [H]O[H]

The same reaction in each source database:
- BiGG FAOXC221C201x (Fatty Acid Beta Oxidation (C22:1->C20:1), Peroxisomal): Acetyl-CoA + Hydrogen peroxide + H+ + Nicotinamide adenine dinucleotide - reduced + 11-Eicosenoyl Coenzyme A = Coenzyme A + H2O H2O + Nicotinamide adenine dinucleotide + O2 O2 + 13-Docosenoyl Coenzyme A
- VMH FAOXC221C201x: Nicotinamide adenine dinucleotide + Coenzyme A + O2 + Water + 13-docosenoylcoa => h + Nicotinamide adenine dinucleotide - reduced + Acetyl-CoA + Hydrogen peroxide + 11-eicosenoylcoa
